Phosphatidic Acid Plays a Central Role in the Transcriptional Regulation of Glycerophospholipid Synthesis in Saccharomyces cerevisiae
Phosphatidic Acid Plays a Central Role in the Transcriptional Regulation of Glycerophospholipid Synthesis in Saccharomyces cerevisiae. George M. Carman, et al. J Biol Chem. ;282(52):37293-37297. PMC3565216, F1

The structure of PA is shown with fatty acyl groups of 16:0 (sn-1) and 18:1 (sn-2). The pathways shown for the synthesis of glycerophospholipids include the relevant steps discussed in this review. A more comprehensive pathway of lipid metabolism may be found in Ref. . The genes that encode the enzymes catalyzing individual steps in the pathway are indicated. The UASINO-containing genes that are subject to regulation by inositol supplementation and to nutrient depletion are highlighted in blue. Gro, glycerol; Ins, inositol; PME, phosphatidylmonomethylethanolamine; PDE, phosphatidyldimethylethanolamine; Etn, ethanolamine; P-Etn, phosphoethanolamine; Cho, choline; P-Cho, phosphocholine.

Possible Homo sapiens genes, matched automatically to the figure's text: GPT2, CDS1, INS, PSD2, PC
